# Embryonic nervous system
Organism: Homo sapiens
Source: UniProt tissue, tissue

Members (3):
1. DTX1, HOXA4, NEUROG1